EC 2.4.1.19: cyclomaltodextrin glucanotransferase (BRENDA) (part 7 of 18)
Reaction: Cyclizes part of a (1->4)-alpha-D-glucan chain by formation of a (1->4)-alpha-D-glucosidic bond

Metals and ions (continued):
- Mg2+ (10 mM used in assay conditions); Geobacillus stearothermophilus, Bacillus sp. G-825-6 [Sonnendecker 2019a]
- Mg2+ (about 130% activity at 10 mM); Parageobacillus thermoglucosidasius [Jia 2018]
- Mg2+ (activates); Priestia megaterium [Pishtiyski 2008]
- Mg2+ (protects enzyme from activity loss); Geobacillus stearothermophilus, Weizmannia coagulans, Bacillus licheniformis, Niallia circulans, Paenibacillus macerans, Alkalihalobacillus alcalophilus, Salimicrobium halophilum [Abelyan 2002]
- Mg2+ (the highest increase in beta-CGTase activity is 46.4% at 2 mM MgSO4 which is 4.8fold higher than that of the control. The highest increase in gamma-CGTase activity is 45.9% at 3 mM MgSO4 which is 5.9fold higher than that of the control); Alkalihalobacillus pseudalcaliphilus [Zhang 2018]
- Mg2+ 10 mM, 75% inhibition; Paenibacillus macerans [Arya 2006]
- Mg2+ the enzymatic activity increases to 104.1% in the presence of 5 mM MgCl2; Bacillus sp. Y112 [Chen 2017]
- MgSO4 (relative activity 103.2%); Weizmannia coagulans [Akimaru 1991]
- Mn2+ (about 115% activity at 1 mM); Parageobacillus thermoglucosidasius [Jia 2018]
- Mn2+ (activates); Paenibacillus campinasensis, Priestia megaterium, Bacillus sp. (in: Bacteria) [Alves-Prado 2007, Pishtiyski 2008, Go 2007]
- Mn2+ the enzymatic activity increases to 104.1% in the presence of 5 mM MnCl2; Bacillus sp. Y112 [Chen 2017]
- Na+ (5 mM, 120% of initial activity); Alkalihalobacillus pseudalcaliphilus [Kitayska 2011]
- Na+ (80 mM NaCl, relative activity 110%); Bacillus sp. (in: Bacteria) [Fujita 1990]
- Ni2+ (about 140% activity at 10 mM); Parageobacillus thermoglucosidasius [Jia 2018]
- not influenced by 5 mM Ba2+; Bacillus sp. Y112 [Chen 2017]
- Sr2+ (activates); Priestia megaterium [Pishtiyski 2008]
- Zn2+ (0.5 mM, 118% of initial activity); Paenibacillus macerans [Li 2010b]
- Zn2+ 10 mM, 65% inhibition; Paenibacillus macerans [Arya 2006]

Activators (+):
- synergistic promoting effects of glycine and Ca2+ on the extracellular secretion of the recombinant protein in Escherichia coli, optimal at 150 mM and 20 mM, respectively, overview; Paenibacillus macerans [Li 2009b]
- (CH3COO)2Pb (relative activity 103%); Bacillus autolyticus [Tomita 1993]
- 2-mercaptoethanol (relative activity 101%); Bacillus autolyticus [Tomita 1993]
- Benzene (relative activity 106%); Paenibacillus illinoisensis [Doukyu 2003]
- bromobenzene (increases the yield of beta-cyclodextrin); Geobacillus stearothermophilus, Weizmannia coagulans, Bacillus licheniformis, Niallia circulans, Paenibacillus macerans, Thermoactinomyces vulgaris [Abelyan 2002]
- Ca2+ 4 mM, 22% activation; Paenibacillus macerans [Arya 2006]
- chitosan (the beta-CGTase and gamma-CGTase activities increase as the chitosan concentrations increases to 2% (w/v)); Alkalihalobacillus pseudalcaliphilus [Zhang 2018]
- cyclohexadec-8-ene-1-one (increases the yield of gamma-cyclodextrin); Geobacillus stearothermophilus, Weizmannia coagulans, Bacillus licheniformis, Niallia circulans, Paenibacillus macerans, Thermoactinomyces vulgaris [Abelyan 2002]
- Cyclohexane; Niallia circulans, Paenibacillus macerans [Doukyu 2003]
- Cyclohexane (increases the yield of beta-cyclodextrin); Geobacillus stearothermophilus, Weizmannia coagulans, Bacillus licheniformis, Niallia circulans, Paenibacillus macerans, Thermoactinomyces vulgaris [Abelyan 2002]
- Cyclohexane (relative activity 102%); Paenibacillus illinoisensis [Doukyu 2003]
- cyclotridecanone (increases the yield of gamma-cyclodextrin); Geobacillus stearothermophilus, Weizmannia coagulans, Bacillus licheniformis, Niallia circulans, Paenibacillus macerans, Thermoactinomyces vulgaris [Abelyan 2002]
- decane (increases the yield of cyclodextrin); Paenibacillus illinoisensis [Doukyu 2003]
- Decanol (increases the yield of alpha-cyclodextrin); Geobacillus stearothermophilus, Weizmannia coagulans, Bacillus licheniformis, Niallia circulans, Paenibacillus macerans, Thermoactinomyces vulgaris [Abelyan 2002]
- Dextrin (favores CGTase synthesis); Bacillus cereus [Tonkova 1998]
- dithiothreitol (relative activity 101%); Bacillus autolyticus [Tomita 1993]
- DTT (slight activation); Paenibacillus campinasensis [Alves-Prado 2007]
- EDTA (10 mM, 105% of initial activity); Paenibacillus macerans [Li 2010b]
- EDTA (80 mM, relative activity 117%); Bacillus sp. (in: Bacteria) [Fujita 1990]
- EDTA (about 110% activity at 10 mM); Parageobacillus thermoglucosidasius [Jia 2018]
- ethanol; Niallia circulans, Paenibacillus macerans, Geobacillus stearothermophilus, Bacillus sp. (in: Bacteria), Weizmannia coagulans, Bacillus licheniformis, Salimicrobium halophilum [Fujita 1990, Tomita 1993, Tonkova 1998, Abelyan 2002, Doukyu 2003]
- ethanol (BE101 produces twice as much cyclodextrin); Bacillus sp. (in: Bacteria) [Doukyu 2003]
- ethanol (enhances specificity and yield of beta-cyclodextrin production); Bacillus autolyticus [Tomita 1993]
- ethanol (enhances the formaton of gamma-cyclodextrin); Bacillus sp. (in: Bacteria) [Fujita 1990, Tonkova 1998]
- ethanol (increases cyclodextrin yield); Salimicrobium halophilum [Tonkova 1998]
- ethanol (increases the yield of alpha-cyclodextrin); Geobacillus stearothermophilus, Weizmannia coagulans, Bacillus licheniformis, Niallia circulans, Paenibacillus macerans, Thermoactinomyces vulgaris [Abelyan 2002]
- ethanol (increases yield of cyclodextrins, relative activity 104%); Paenibacillus illinoisensis [Doukyu 2003]
- ethylene glycol (with increasing concentrations of ethylene glycol (up to 20% v/v), the beta-CGTase activity increases by 9.8%, 65.4%, and 35.1%, respectively, and the gamma-CGTase activity increases by 7.8%, 66.7%, and 39.0%, respectively, compared with that of control); Alkalihalobacillus pseudalcaliphilus [Zhang 2018]
- fructose (favores CGTase synthesis); Bacillus cereus [Tonkova 1998]
- galactose (favores CGTase synthesis); Bacillus cereus [Tonkova 1998]
- gelatin (with increasing gelatin concentrations, both the beta-CGTase and gamma-CGTase activities show bell-shaped curves, with the highest increases of activities of 48.9% and 38.6%, respectively, at 1% (w/v) gelatin); Alkalihalobacillus pseudalcaliphilus [Zhang 2018]
- glucose (favores CGTase synthesis); Bacillus cereus [Tonkova 1998]
- glycerol (with increasing concentrations of glycerol (up to 20% v/v), the beta-CGTase activity increases by 9.8%, 65.4%, and 35.1%, respectively, and the gamma-CGTase activity increases by 7.8%, 66.7%, and 39.0%, respectively, compared with that of control); Alkalihalobacillus pseudalcaliphilus [Zhang 2018]
- Isopropanol (increases the yield of beta-cyclodextrin); Geobacillus stearothermophilus, Weizmannia coagulans, Bacillus licheniformis, Niallia circulans, Paenibacillus macerans, Salimicrobium halophilum, Thermoactinomyces vulgaris [Tonkova 1998, Abelyan 2002]
- lactose (favores CGTase synthesis); Bacillus cereus [Tonkova 1998]
- light (illumination of the enzyme with white, linearly polarized light and at constant 25°C increases the enzyme activity producing a mixture of alpha-, beta-, and gamma-cyclodextrins. At a high enzyme concentration of 0.64 U/cm3, regardless the illumination time, formation of beta-cyclodextrin predominates. The highest yield of beta-cyclodextrin is afforded after 1 h illumination, but 2 h illumination leads to a significant increase in the yield of gamma-cyclodextrin); Thermoanaerobacter sp. [Fiedorowicz 2009]
- maltodextrin (favores CGTase synthesis); Bacillus cereus [Tonkova 1998]
- maltose (favores CGTase synthesis); Bacillus cereus [Tonkova 1998]
- mannitol (favores CGTase synthesis); Bacillus cereus [Tonkova 1998]
- mycose (the beta-CGTase and gamma-CGTase activities increase as the mycose concentrations increases to 2% (w/v)); Alkalihalobacillus pseudalcaliphilus [Zhang 2018]
- n-butanol (increases the yield of alpha-cyclodextrin); Geobacillus stearothermophilus, Weizmannia coagulans, Bacillus licheniformis, Niallia circulans, Paenibacillus macerans, Thermoactinomyces vulgaris [Abelyan 2002]
- NaCl (enzyme shows its maximum hydrolysis activity in a buffer with 1.5 M NaCl and retains up to 65% of its activity at 0.5 M NaCl); Haloferax mediterranei [Bautista 2012]
- Octanol (increases the yield of alpha-cyclodextrin); Geobacillus stearothermophilus, Weizmannia coagulans, Bacillus licheniformis, Niallia circulans, Paenibacillus macerans, Thermoactinomyces vulgaris [Abelyan 2002]
- p-chloromercuribenzoic acid (80 mM, relative activity 118%); Bacillus sp. (in: Bacteria) [Fujita 1990]
- PEG 3000 10% w/v, increases cyclodextrin production; Salipaludibacillus agaradhaerens [Martins 2003]
- PEG400 (the beta-CGTase and gamma-CGTase activities increase by 50.4% and 55.3% compared with that of control at the condition of 10% (w/v) PEG400); Alkalihalobacillus pseudalcaliphilus [Zhang 2018]
- pentadecane (increases the yield of beta-cyclodextrin); Geobacillus stearothermophilus, Weizmannia coagulans, Bacillus licheniformis, Niallia circulans, Paenibacillus macerans, Thermoactinomyces vulgaris [Abelyan 2002]
- phenylmethylsulfonyl fluoride (80 mM, relative activity 114%); Bacillus sp. (in: Bacteria) [Fujita 1990]
- Sodium acetate (the highest increase in beta-CGTase activity is 46.9% at 1 mM sodium acetate which is 5.8fold higher than that of the control. The highest increase in gamma-CGTase activity is 39.1% at 2 mM sodium acetate which is 5.0fold higher than that of the control); Alkalihalobacillus pseudalcaliphilus [Zhang 2018]
- sorbitol (favores CGTase synthesis); Bacillus cereus [Tonkova 1998]
- sorbitol 1 mM, increases cyclodextrin production; Salipaludibacillus agaradhaerens [Martins 2003]
- starch (favores CGTase synthesis); Bacillus cereus [Tonkova 1998]
- sucrose (favores CGTase synthesis); Bacillus cereus [Tonkova 1998]
- tert-butanol (strain 251, increases the yield of cyclodextrin); Niallia circulans [Doukyu 2003]
- Toluene; Niallia circulans, Paenibacillus macerans, Salimicrobium halophilum [Doukyu 2003]
- Toluene (increases the yield of beta-cyclodextrin); Geobacillus stearothermophilus, Weizmannia coagulans, Bacillus licheniformis, Niallia circulans, Paenibacillus macerans, Salimicrobium halophilum, Thermoactinomyces vulgaris [Tonkova 1998, Abelyan 2002]
- Toluene (relative residual activity 102%, relative activity 104%); Paenibacillus illinoisensis [Doukyu 2003]
- Trichloroethylene (increases the yield of beta-cyclodextrin); Geobacillus stearothermophilus, Weizmannia coagulans, Bacillus licheniformis, Niallia circulans, Paenibacillus macerans, Salimicrobium halophilum, Thermoactinomyces vulgaris [Tonkova 1998, Abelyan 2002]
- Triton X-100 (enhances specificity and yield of beta-cyclodextrin production); Bacillus autolyticus [Tomita 1993]
- undecane (increases the yield of beta-cyclodextrin); Geobacillus stearothermophilus, Weizmannia coagulans, Bacillus licheniformis, Niallia circulans, Paenibacillus macerans, Thermoactinomyces vulgaris [Abelyan 2002]
- xylose (favores CGTase synthesis); Bacillus cereus [Tonkova 1998]

Inhibitors (-):
- no or poor inhibition by PMSF, sodium azide, sodium m-arsenite, and 2-mercaptoethanol; Paenibacillus campinasensis [Alves-Prado 2007]
- not inhibited by EDTA; Paenibacillus illinoisensis [Lee 2013]
- not inhibited by L-ascorbic acid; Paenibacillus macerans [Han 2013b]
- the enzyme shows substrate and product inhibition; Niallia circulans [Gaston 2009]
- (+)-1-deoxynojirimycin; Niallia circulans [Shibuya 1993]
- (NH4)6Mo7O24; Bacillus sp. (in: Bacteria) [Fujita 1990]
- 1-deoxynojirimycin (noncompetitive inhibitor , E 192); Niallia circulans [Bovetto 1992b]
- 1-deoxynojirimycin (weak inhibitor); Bacillus sp. (in: Bacteria) [Kanai 2001]
- 2-mercaptoethanol (1 mM, 87% of initial activity); Salipaludibacillus agaradhaerens [Ibrahim 2012]
- 2-propanol; Paenibacillus macerans [Doukyu 2003]
- 3-O-Methylglucose (E 192, 25% inhibition); Niallia circulans [Bovetto 1992b]
- acarbose; Niallia circulans [Shibuya 1993, Nakamura 1994]
- acarbose (E 192, uncompetitive inhibitor); Niallia circulans [Bovetto 1992b]
- acarbose (pseudotetrasaccharide, competitive inhibitor of the cyclization reaction); Geobacillus stearothermophilus [Nakamura 1994]
- acarbose (the acceptor substrate binding site near the active site of the enzyme is involved in inhibition by acarbose, mutants K232E, F283L, and A230V show increased resistance, overview); Niallia circulans [Kelly 2008b]
- Ag+; Weizmannia coagulans, Priestia megaterium [Akimaru 1991, Pishtiyski 2008]
- Ag+ (5 mM, 71% of initial activity); Alkalihalobacillus pseudalcaliphilus [Kitayska 2011]
- Ag+ (6 mM, 62% residual activity); Alkalihalobacillus pseudalcaliphilus [Atanasova 2011]
- Ag+ (strong); Bacillus sp. (in: Bacteria) [Cao 2005]
- Ag+ complete inhibition at 5 mM; Bacillus sp. Y112 [Chen 2017]
- Al3+; Weizmannia coagulans [Akimaru 1991]
- Al3+ (about 30% residual activity at 1 mM); Alkalihalobacillus lehensis [Elbaz 2015]
- Al3+ (less than 20% residual activity at 10 mM); Parageobacillus thermoglucosidasius [Jia 2018]
- Al3+ (strong); Bacillus sp. (in: Bacteria) [Cao 2005]
- Al3+ 98% residual activity at 5 mM; Bacillus sp. Y112 [Chen 2017]
- alpha-cyclodextrin; Paenibacillus campinasensis [Alves-Prado 2007]
- alpha-cyclodextrin (competitive inhibition); Niallia circulans [Gaston 2009]
- alpha-cyclodextrin (competitive product inhibition); Paenibacillus macerans [Li 2016c]
- alpha-cyclodextrin (product inhibition); Niallia circulans [Li 2016c]
- amygdalin (E 192, 75% inhibition); Niallia circulans [Bovetto 1992b]
- Ba2+; Bacillus sp. (in: Bacteria) [Tonkova 1998]
- Ba2+ (68% residual activity at 10 mM); Paenibacillus illinoisensis [Lee 2013]
- Ba2+ (about 55% residual activity at 10 mM); Parageobacillus thermoglucosidasius [Jia 2018]
- Ba2+ (about 88% residual activity at 1 mM); Alkalihalobacillus lehensis [Elbaz 2015]
- beta-cyclodextrin (1 mM, 76% of initial activity); Salipaludibacillus agaradhaerens [Ibrahim 2012]
- beta-cyclodextrin (competitive inhibition); Niallia circulans [Gaston 2009]
- beta-cyclodextrin (complete inhibition); Paenibacillus campinasensis [Alves-Prado 2007]
- beta-cyclodextrin (mixed-type product inhibition); Niallia circulans [Li 2016c]
- beta-cyclodextrin (product inhibition); Paenibacillus macerans [Li 2016c]
- beta-cyclodextrin (product inhibition, mixed-type inhibition); Niallia circulans [Chen 2018]
- beta-cyclodextrin (strong product inhibition of CGTase); Lysinibacillus sphaericus [Moriwaki 2009]
- beta-cyclodextrin inhibits cyclization; Salipaludibacillus agaradhaerens [Martins 2003]
- Ca2+ (about 90% residual activity at 1 mM); Alkalihalobacillus lehensis [Elbaz 2015]
- Ca2+ 93.9% residual activity at 5 mM; Bacillus sp. Y112 [Chen 2017]
- Cd2+ (about 35% residual activity at 10 mM); Parageobacillus thermoglucosidasius [Jia 2018]
- Cd2+ (about 96% residual activity at 1 mM); Alkalihalobacillus lehensis [Elbaz 2015]
- cellobiose (E 192, 85% inhibition); Niallia circulans [Bovetto 1992b]
- chloroform; Paenibacillus macerans [Doukyu 2003]
- chromate; Weizmannia coagulans [Akimaru 1991]
- Co2+ (1 mM, 21% of initial activity); Salipaludibacillus agaradhaerens [Ibrahim 2012]
- Co2+ (ATCC 39612/Ha3-3-2); Bacillus sp. (in: Bacteria) [Nomoto 1986]
- Co2+ (about 70% residual activity at 10 mM); Parageobacillus thermoglucosidasius [Jia 2018]
- Co2+ (strong); Bacillus sp. (in: Bacteria) [Cao 2005]
- Co2+ 87.8% residual activity at 5 mM; Bacillus sp. Y112 [Chen 2017]
- CoCl2 (1 mM, complete inhibition); Bacillus sp. (in: Bacteria) [Sian 2004]
- Cr3+; Weizmannia coagulans [Akimaru 1991]
- CTAB 98% residual activity at 5 mM; Bacillus sp. Y112 [Chen 2017]
- Cu2+; Bacillus sp. (in: Bacteria), Weizmannia coagulans [Akimaru 1991, Tonkova 1998]
- Cu2+ (1 mM, 86% of initial activity); Salipaludibacillus agaradhaerens [Ibrahim 2012]
- Cu2+ (25% residual activity at 10 mM); Paenibacillus illinoisensis [Lee 2013]
- Cu2+ (5 mM, 82% of initial activity); Alkalihalobacillus pseudalcaliphilus [Kitayska 2011]
- Cu2+ (CuSO4); Bacillus sp. (in: Bacteria) [Fujita 1990]
- Cu2+ (about 20% residual activity at 10 mM); Parageobacillus thermoglucosidasius [Jia 2018]
- Cu2+ (strong); Bacillus sp. (in: Bacteria) [Cao 2005]
- Cu2+ 98% residual activity at 5 mM; Bacillus sp. Y112 [Chen 2017]
- CuSO4 (1 mM, complete inhibition); Bacillus sp. (in: Bacteria) [Sian 2004]
- Cyclodextrins (the enzyme activity is strongly inhibited by the reaction products); Priestia megaterium [Zhekova 2008]
- D-glucose; Niallia circulans [Shibuya 1993]
- D-glucose (E 192, competitive inhibitor, 35% inhibition); Niallia circulans [Bovetto 1992b]
- D-mannose (E 192, 20% inhibition); Niallia circulans [Bovetto 1992b]
- D-xylose (E 192, 3% inhibition); Niallia circulans [Bovetto 1992b]
- dithiothreitol (1 mM, 68% of initial activity); Salipaludibacillus agaradhaerens [Ibrahim 2012]
- DMSO 98% residual activity at 5 mM; Bacillus sp. Y112 [Chen 2017]
- dodecyl-beta-D-maltoside (E 192, 55% inhibition); Niallia circulans [Bovetto 1992b]
- EDTA; Paenibacillus campinasensis, Priestia megaterium [Alves-Prado 2007, Pishtiyski 2008]
- EDTA (1 mM, 67% of initial activity); Salipaludibacillus agaradhaerens [Ibrahim 2012]
- EDTA (1 mM, 83% inhibition); Bacillus sp. (in: Bacteria) [Sian 2004]
- EDTA 87.8% residual activity at 5 mM; Bacillus sp. Y112 [Chen 2017]
- ethanol; Paenibacillus macerans [Doukyu 2003]
- ethanol (BE 101); Bacillus sp. (in: Bacteria) [Doukyu 2003]
- ethanol (the enzyme keeps very good levels of alpha-cyclodextrin activity using starch or maltodextrin as substrates even at 20% ethanol (around 55-60%). The degradation of the alpha-cyclodextrin is strongly inhibited by ethanol, even at very low concentrations); Niallia circulans [Ferrarotti 2006]
- Fe2+; Bacillus sp. (in: Bacteria) [Tonkova 1998]
- Fe2+ (1 mM, no residual activity); Salipaludibacillus agaradhaerens [Ibrahim 2012]
- Fe2+ (5 mM, 93% of initial activity); Alkalihalobacillus pseudalcaliphilus [Kitayska 2011]
- Fe2+ (6 mM, 80% residual activity); Alkalihalobacillus pseudalcaliphilus [Atanasova 2011]
- Fe2+ (ATCC 39612/Ha3-3-2); Bacillus sp. (in: Bacteria) [Nomoto 1986]
- Fe2+ (FeSO4); Bacillus sp. (in: Bacteria) [Fujita 1990]
- Fe2+ (about 58% residual activity at 10 mM); Parageobacillus thermoglucosidasius [Jia 2018]
- Fe2+ (strong); Bacillus sp. (in: Bacteria) [Cao 2005]
- Fe2+ 91.8% residual activity at 5 mM; Bacillus sp. Y112 [Chen 2017]
- Fe3+ (about 28% residual activity at 10 mM); Parageobacillus thermoglucosidasius [Jia 2018]
- Fe3+ 91.8% residual activity at 5 mM; Bacillus sp. Y112 [Chen 2017]
- FeCl3 (1 mM, 70% inhibition); Bacillus sp. (in: Bacteria) [Sian 2004]
- FeSO4 (1 mM, complete inhibition); Bacillus sp. (in: Bacteria) [Sian 2004]
- gamma-cyclodextrin; Paenibacillus campinasensis [Alves-Prado 2007]
- gamma-cyclodextrin (competitive inhibition); Niallia circulans [Gaston 2009]
- gamma-cyclodextrin (product inhibition); Niallia circulans, Paenibacillus macerans [Li 2016c]
- helicin (E 192, 88% inhibition); Niallia circulans [Bovetto 1992b]
- heptyl-thio-glucoside (E 192, 81% inhibition); Niallia circulans [Bovetto 1992b]
- Hg+; Priestia megaterium [Pishtiyski 2008]
- Hg2+; Weizmannia coagulans [Akimaru 1991]
- Hg2+ (1 mM, 5% of initial activity); Paenibacillus macerans [Li 2010b]
- Hg2+ (about 23% residual activity at 10 mM); Parageobacillus thermoglucosidasius [Jia 2018]
- Hg2+ (complete inhibition at 1 mM); Paenibacillus illinoisensis [Lee 2013]
- Hg2+ 95.9% residual activity at 5 mM; Bacillus sp. Y112 [Chen 2017]
- HgCl2; Bacillus autolyticus [Tomita 1993]
- HgCl2 5 mM, 68% inhibition of cross-linked enzyme crystals, 40% of soluble enzyme; Paenibacillus macerans [Kim 2003]
- HgSO4; Weizmannia coagulans [Akimaru 1991]
- K+ (about 38% residual activity at 1 mM); Alkalihalobacillus lehensis [Elbaz 2015]
- K+ (about 85% residual activity at 1 mM); Parageobacillus thermoglucosidasius [Jia 2018]
- K2SO4 (1 mM, 54% inhibition); Bacillus sp. (in: Bacteria) [Sian 2004]
- Li+ 95.9% residual activity at 5 mM; Bacillus sp. Y112 [Chen 2017]
- maltitol (E 192, 82% inhibition); Niallia circulans [Bovetto 1992b]
- maltose; Niallia circulans [Shibuya 1993]
- maltose (E 192, competitive inhibitor, 87% inhibition); Niallia circulans [Bovetto 1992b]
- maltose (uncompetitive inhibition); Niallia circulans [Gaston 2009]
- maltose inhibits cyclization; Salipaludibacillus agaradhaerens [Martins 2003]
- methanol; Paenibacillus macerans [Doukyu 2003]
- methyl-alpha-D-glucoside (E 192, 80% inhibition); Niallia circulans [Bovetto 1992b]
- methyl-beta-glucoside (E 192, 76% inhibition); Niallia circulans [Bovetto 1992b]
- Mg2+ (6 mM, 57% residual activity); Alkalihalobacillus pseudalcaliphilus [Atanasova 2011]
- Mg2+ (89% residual activity at 10 mM); Paenibacillus illinoisensis [Lee 2013]
- Mg2+ (ATCC 39612/Ha3-3-2); Bacillus sp. (in: Bacteria) [Nomoto 1986]
- Mg2+ (about 40% residual activity at 1 mM); Alkalihalobacillus lehensis [Elbaz 2015]
- Mg2+ (strong); Bacillus sp. (in: Bacteria) [Cao 2005]
- MgCl2 (1 mM, 53% inhibition); Bacillus sp. (in: Bacteria) [Sian 2004]
- MgCl2 5 mM, 15% inhibition of cross-linked enzyme crystals, 22% of soluble enzyme; Paenibacillus macerans [Kim 2003]
- MgSO4 (1 mM, 65% inhibition); Bacillus sp. (in: Bacteria) [Sian 2004]
- Mn2+ (about 40% residual activity at 10 mM); Parageobacillus thermoglucosidasius [Jia 2018]
- Mn2+ (about 95% residual activity at 1 mM); Alkalihalobacillus lehensis [Elbaz 2015]
- Mn2+ (slight); Bacillus sp. (in: Bacteria) [Cao 2005]
- Mo6+; Bacillus sp. (in: Bacteria) [Fujita 1990, Tonkova 1998]
- Na+ (about 90% residual activity at 10 mM); Parageobacillus thermoglucosidasius [Jia 2018]
- NaCl (1 mM, 28% inhibition); Bacillus sp. (in: Bacteria) [Sian 2004]
- NaNO3 (1 mM, 54% inhibition); Bacillus sp. (in: Bacteria) [Sian 2004]
- Ni2+ (1 mM, 58% of initial activity); Paenibacillus macerans [Li 2010b]
- octyl-beta-D-glucoside (E 192, 46% inhibition); Niallia circulans [Bovetto 1992b]
- p-nitrophenyl-alpha-D-glucoside (E 192, 55% inhibition); Niallia circulans [Bovetto 1992b]
- p-nitrophenyl-beta-D-glucoside (E 192, 55% inhibition); Niallia circulans [Bovetto 1992b]
- palatinose (E 192, 68% inhibition); Niallia circulans [Bovetto 1992b]
- Pb2+ (about 42% residual activity at 10 mM); Parageobacillus thermoglucosidasius [Jia 2018]
- Salicin; Niallia circulans [Shibuya 1993]
- Salicin (E 192, competitive inhibition); Niallia circulans [Bovetto 1992b]
- SDS; Paenibacillus campinasensis [Alves-Prado 2007]
- SDS (1 mM, 55% inhibition); Bacillus sp. (in: Bacteria) [Sian 2004]
- SDS (complete inhibition at 1 mM); Parageobacillus thermoglucosidasius [Jia 2018]
- SDS 81.6% residual activity at 5 mM; Bacillus sp. Y112 [Chen 2017]
- Sn2+ (slight); Bacillus sp. (in: Bacteria) [Cao 2005]
- starch (soluble potato starch or cassava starch); Niallia circulans [Gaston 2009]
- starch substrate inhibition at 0.01 and 0.0055 mg starch/ml for free and immobilized enzyme; Paenibacillus macerans [Arya 2006]
- sucrose (E 192, 12% inhibition); Niallia circulans [Bovetto 1992b]
- Tetranitromethane (E 192); Niallia circulans [Villette 1993]
- Tween 20 98% residual activity at 5 mM; Bacillus sp. Y112 [Chen 2017]
- Zn2+; Bacillus sp. (in: Bacteria), Priestia megaterium [Tonkova 1998, Pishtiyski 2008]
- Zn2+ (1 mM, 29% of initial activity); Salipaludibacillus agaradhaerens [Ibrahim 2012]
- Zn2+ (5 mM, 84% of initial activity); Alkalihalobacillus pseudalcaliphilus [Kitayska 2011]
- Zn2+ (ATCC 39612/Ha3-3-2); Bacillus sp. (in: Bacteria) [Nomoto 1986]
- Zn2+ (INMIA 3849); Salimicrobium halophilum [Tonkova 1998]
- Zn2+ (ZnSO4); Bacillus sp. (in: Bacteria) [Fujita 1990]
- Zn2+ (about 10% residual activity at 10 mM); Parageobacillus thermoglucosidasius [Jia 2018]
- Zn2+ (about 28% residual activity at 1 mM); Alkalihalobacillus lehensis [Elbaz 2015]
- Zn2+ (strong); Bacillus sp. (in: Bacteria) [Cao 2005]
- Zn2+ 85.7% residual activity at 5 mM; Bacillus sp. Y112 [Chen 2017]
- ZnCl2 (1 mM, 73% inhibition); Bacillus sp. (in: Bacteria) [Sian 2004]
- ZnCl2 5 mM, 30% inhibition of cross-linked enzyme crystals, 80% of soluble enzyme; Paenibacillus macerans [Kim 2003]
- ZnSO4 (1 mM, complete inhibition); Bacillus sp. (in: Bacteria) [Sian 2004]

References:
[Nomoto 1986] Nomoto, M.; Chen, C.C.; Sheu, D.C. Purification and characterization of cyclodextrin glucanotransferase from an alkalophilic bacterium of Taiwan (1986), Agric. Biol. Chem., 50, 2701-2707.
[Fujita 1990] Fujita, Y.; Tsubouchi, H.; Inagi, Y.; Tomita, K.; Ozaki, A.; Nakanishi, K. Purification and properties of cyclodextrin glycosyltransferase from Bacillus sp. AL-6 (1990), J. Ferment. Bioeng., 70, 150-154.
[Akimaru 1991] Akimaru, K.; Yagi, T.; Yamamoto, S. Purification and properties of Bacillus coagulans cyclomaltodextrin glucanotransferase (1991), J. Ferment. Bioeng., 71, 322-328.
[Bovetto 1992b] Bovetto, L.J.; Villette, J.R.; Fontaine, I.F.; Sicard, P.J.; Bouquelet, S.J.L. Cyclomaltodextrin glucanotransferase from Bacillus circulans E 192. II. Action Patterns (1992), Biotechnol. Appl. Biochem., 15, 59-68.
[Shibuya 1993] Shibuya, T.; Miwa, Y.; Nakano, M.; Yamauchi, T.; Chaen, H.; Sakai, S.; Kurimoto, M. Enzymatic synthesis of a novel trisaccharide, glucosyl lactoside (1993), Biosci. Biotechnol. Biochem., 57, 56-60.
[Tomita 1993] Tomita, K.; Kaneda, M.; Kawamura, K.; Nakanishi, K. Purification and properties of a cyclodextrin glucanotransferase from Bacillus autolyticus 11149 and selective formation of beta-cyclodextrin (1993), J. Ferment. Bioeng., 75, 89-92.
[Villette 1993] Villette, J.R.; Helbecque, N.; Albani, J.R.; Sicard, P.J.; Bouquelet, J.L. Cyclomaltodextrin glucanotransferase from Bacillus circulans E 192: nitration with tetranitromethane (1993), Biotechnol. Appl. Biochem., 17, 205-216.
[Nakamura 1994] Nakamura, A.; Haga, K.; Yamane, K. Four aromatic residues in the active center of cyclodextrin glucanotransferase from alkalophilic Bacillus sp. 1011: effects of replacements on substrate binding and cyclization characteristics (1994), Biochemistry, 33, 9929-9936.
[Tonkova 1998] Tonkova, A. Bacterial cyclodextrin glucanotransferase (1998), Enzyme Microb. Technol., 22, 678-686.
[Kanai 2001] Kanai, R.; Haga, K.; Yamane, K.; Harata, K. Crystal structure of cyclodextrin glucanotransferase from alkalophilic Bacillus sp. 1011 complexed with 1-deoxynojirimycin at 2.0 A resolution (2001), J. Biochem., 129, 593-598.
[Abelyan 2002] Abelyan, V.A.; Balayan, A.M.; Manukyan, L.S.; Afyan, K.B.; Meliksetyan, V.S.; Andreasyan, N.A.; Markosyan, A.A. Characteristics of cyclodextrin production using cyclodextrin glucanotransferases from various groups of microorganisms (2002), Appl. Biochem. Microbiol., 38, 616-624.
[Doukyu 2003] Doukyu, N.; Kuwahara, H.; Aono, R. Isolation of Paenibacillus illinoisensis that produces cyclodextrin glucanotransferase resistant to organic solvents (2003), Biosci. Biotechnol. Biochem., 67, 334-340.
[Martins 2003] Martins, R.F.; Hatti-Kaul, R. Bacillus agaradhaerens LS-3C cyclodextrin glycosyltransferase: activity and stability features (2003), Enzyme Microb. Technol., 33, 819-827.
[Cao 2005] Cao, X.; Jin, Z.; Wang, X.; Chen, F. A novel cyclodextrin glycosyltransferase from an alkalophilic Bacillus species: purification and characterization (2005), Food Res. Int., 38, 309-314.
[Kim 2003] Kim, W.; Chae, H.; Park, C.; Lee, K. Stability and activity of crosslinking enzyme crystals of cyclodextrin glucanotransferase isolated from Bacillus macerans (2003), J. Mol. Catal. B, 26, 287-292.
[Sian 2004] Sian, H.K.; Said, M.; Hassan, O.; Kamaruddin, K.; Ismail, A.F.; Rahman, R.A.; Mahmood, N.A.N.; Illias, R.M. Purification and characterization of cyclodextrin glucanotransferase from alkalophilic Bacillus sp. G1 (2004), Proc. Biochem., 40, 1101-1111.
[Ferrarotti 2006] Ferrarotti, S.A.; Bolivar, J.M.; Mateo, C.; Wilson, L.; Guisan, J.M.; Fernandez-Lafuente, R. Immobilization and stabilization of a cyclodextrin glycosyltransferase by covalent attachment on highly activated glyoxyl-agarose supports (2006), Biotechnol. Prog., 22, 1140-1145.
[Arya 2006] Arya, S.K.; Srivastava, S.K. Kinetics of immobilized cyclodextrin gluconotransferase produced by Bacillus macerans ATCC 8244 (2006), Enzyme Microb. Technol., 39, 507-510.
[Alves-Prado 2007] Alves-Prado, H.F.; Gomes, E.; da Silva, R. Purification and characterization of a cyclomaltodextrin glucanotransferase from Paenibacillus campinasensis strain H69-3 (2007), Appl. Biochem. Biotechnol., 137-140, 41-55.
[Pishtiyski 2008] Pishtiyski, I.; Popova, V.; Zhekova, B. Characterization of cyclodextrin glucanotransferase produced by Bacillus megaterium (2008), Appl. Biochem. Biotechnol., 144, 263-272.
[Kelly 2008b] Kelly, R.M.; Leemhuis, H.; Gaetjen, L.; Dijkhuizen, L. Evolution toward small molecule inhibitor resistance affects native enzyme function and stability, generating acarbose-insensitive cyclodextrin glucanotransferase variants (2008), J. Biol. Chem., 283, 10727-10734.
[Go 2007] Go, Y.H.; Kim, T.K.; Lee, K.W.; Lee, Y.H. Functional characteristics of cyclodextrin glucanotransferase from alkalophilic Bacillus sp. BL-31 highly specific for intermolecular transglycosylation of bioflavonoids (2007), J. Microbiol. Biotechnol., 17, 1550-1553.
[Moriwaki 2009] Moriwaki, C.; Ferreira, L.; Rodella, J.; Matioli, G. A novel cyclodextrin glycosyltransferase from Bacillus sphaericus strain 41: production, characterization and catalytic properties (2009), Biochem. Eng. J., 48, 124-131.
[Fiedorowicz 2009] Fiedorowicz, M.; Khachatryan, G.; Konieczna-Molenda, A.; Tomasik, P. Formation of cyclodextrins with cyclodextrin glucosyltransferase stimulated with polarized light (2009), Biotechnol. Prog., 25, 147-150.
[Gaston 2009] Gaston, J.; Szerman, N.; Costa, H.; Krymkiewicz, N.; Ferrarotti, S. Cyclodextrin glycosyltransferase from Bacillus circulans DF 9R: activity and kinetic studies (2009), Enzyme Microb. Technol., 45, 36-41.
[Zhekova 2008] Zhekova, B.; Pishtiyski, I.; Stanchev, V. Investigation on cyclodextrin production with cyclodextrin glucanotransferase from Bacillus megaterium (2008), Food Technol. Biotechnol., 46, 328-334.
[Li 2009b] Li, Z.F.; Li, B.; Liu, Z.G.; Wang, M.; Gu, Z.B.; Du, G.C.; Wu, J.; Chen, J. Calcium leads to further increase in glycine-enhanced extracellular secretion of recombinant alpha-cyclodextrin glycosyltransferase in Escherichia coli (2009), J. Agric. Food Chem., 57, 6231-6237.
[Kitayska 2011] Kitayska, T.; Petrova, P.; Ivanova, V.; Tonkova, A.I. Purification and properties of a new thermostable cyclodextrin glucanotransferase from Bacillus pseudalcaliphilus 8SB (2011), Appl. Biochem. Biotechnol., 165, 1285-1295.
[Li 2010b] Li, Z.; Li, B.; Gu, Z.; Du, G.; Wu, J.; Chen, J. Extracellular expression and biochemical characterization of alpha-cyclodextrin glycosyltransferase from Paenibacillus macerans (2010), Carbohydr. Res., 345, 886-892.
[Bautista 2012] Bautista, V.; Esclapez, J.; Perez-Pomares, F.; Martinez-Espinosa, R.M.; Camacho, M.; Bonete, M.J. Cyclodextrin glycosyltransferase: a key enzyme in the assimilation of starch by the halophilic archaeon Haloferax mediterranei (2012), Extremophiles, 16, 147-159.
[Ibrahim 2012] Ibrahim, A.S.; Al-Salamah, A.A.; El-Tayeb, M.A.; El-Badawi, Y.B.; Antranikian, G. A novel cyclodextrin glycosyltransferase from alkaliphilic Amphibacillus sp. NPST-10: purification and properties (2012), Int. J. Mol. Sci., 13, 10505-10522.
[Atanasova 2011] Atanasova, N.; Kitayska, T.; Bojadjieva, I.; Yankov, D.; Tonkova, A. A novel cyclodextrin glucanotransferase from alkaliphilic Bacillus pseudalcaliphilus 20RF: purification and properties (2011), Process Biochem., 46, 116-122.
[Han 2013b] Han, R.; Liu, L.; Shin, H.; Chen, R.; Li, J.; Du, G.; Chen, J. Systems engineering of tyrosine 195, tyrosine 260, and glutamine 265 in cyclodextrin glycosyltransferase from Paenibacillus macerans to enhance maltodextrin specificity for 2-O-D-glucopyranosyl-L-ascorbic acid synthesis (2013), Appl. Environ. Microbiol., 79, 672-677.
[Elbaz 2015] Elbaz, A.F.; Sobhi, A.; ElMekawy, A. Purification and characterization of cyclodextrin beta-glucanotransferase from novel alkalophilic bacilli (2015), Bioprocess Biosyst. Eng., 38, 767-776.
[Lee 2013] Lee, Y.; Zhou, Y.; Park, D.; Chang, J.; Choi, Y. beta-Cyclodextrin production by the cyclodextrin glucanotransferase from Paenibacillus illinoisensis ZY-08: Cloning, purification, and properties (2013), World J. Microbiol. Biotechnol., 29, 865-873.
[Sonnendecker 2019a] Sonnendecker, C.; Zimmermann, W. Domain shuffling of cyclodextrin glucanotransferases for tailored product specificity and thermal stability (2019), FEBS Open Bio, 9, 384-395 .
[Chen 2018] Chen, S.; Li, Z.; Gu, Z.; Hong, Y.; Cheng, L.; Holler, T.P.; Li, C. Leu600 mutations decrease product inhibition of the beta-cyclodextrin glycosyltransferase from Bacillus circulans STB01 (2018), Int. J. Biol. Macromol., 115, 1194-1201 .
[Chen 2017] Chen, X.; Huang, L.; Sun, J.; Liu, J.; Wang, W.; Sun, M.; Hao, J. Production and characterization of a new alpha-cyclodextrin glycosyltransferase from a marine strain of Bacillus sp. Y112 (2017), J. Biobased Mat. Bioenergy, 11, 236-241 .
[Li 2016c] Li, C.; Xu, Q.; Gu, Z.; Chen, S.; Wu, J.; Hong, Y.; Cheng, L.; Li, Z. Cyclodextrin glycosyltransferase variants experience different modes of product inhibition (2016), J. Mol. Catal. B, 133, 203-210 .
[Zhang 2018] Zhang, J.; Li, M.; Zhang, Y. Enhancing the thermostability of recombinant cyclodextrin glucanotransferase via optimized stabilizer (2018), Process Biochem., 67, 64-70 .
[Jia 2018] Jia, X.; Ye, X.; Chen, J.; Lin, X.; Vasseur, L.; You, M. Purification and biochemical characterization of a cyclodextrin glycosyltransferase from Geobacillus thermoglucosidans CHB1 (2018), Starch Staerke, 70, 1700016 .